retinoate (cpd38963) in ModelSEED biochemistry

formula C20H27O2, charge -1; SMILES CC(C=CC1=C(C)CCCC1(C)C)=CC=CC(C)=CC(=O)[O-]; InChIKey SHGAZHPCJJPHSC-UHFFFAOYSA-M

Synonyms: 3,7-dimethyl-9-(2,6,6-trimethylcyclohex-1-en-1-yl)nona-2,4,6,8-tetraenoate; a retinoate; a retinoic acid

MetaCyc Retinoates; ChEBI 15036

Formed in:
- H2O + NAD + retinal => NADH + 2 H+ + retinoate (rxn49039)
- H2O + O2 + retinal => H2O2 + H+ + retinoate (rxn54147)